Text mining of the figure suggests these Homo sapiens genes: EGF, HGF, WNT1, EGFR, GSK3B, IQGAP1, APC, CCND1, CTNNB1
Text mining of the figure suggests these Mus musculus genes: Egf, Hgf, Egfr, Gsk3b, Iqgap1, Apc, Ccnd1, Ctnnb1

Caption: Operating mode of the E-cadherin-catenin complex in tumor metastasis. Stimulation of EGFR and c-Met receptors led to the translocation of ß-catenin into the cytosolic pool where it can be degraded. If the Wnt1 pathway is activated at the same time as the other two pathways, the degradation of ß-catenin is inhibited and it is translocated to the nucleus to combine with LEF/TCF, causing transcription of the cyclin D1 gene and downregulation of the CDH1 gene. Reversal by way of contact inhibition is poorly understood. E-CAD, E-cadherin; EGF, epidermal growth factor; EGFR, epidermal growth factor receptor; HGF, hepatocyte growth factor; c-Met, hepatocyte growth factor receptor; GAP, GTPase activating protein; β, β-catenin; α, α-catenin; IQGAP1, IQ motif-containing GTPase activating protein 1; GDP, guanosine diphosphate; GSK3β, glycogen synthase kinase 3β; APC, adenomatosis polyposis coli Wnt signaling pathway regulator; P, phosphorylation group; Dsh, disheveled; LEF/TCF, lymphoid enhancer factor/T-cell factor family of transcription factors; CDH1, cadherin 1 (E-cadherin gene); p27Kip1, cyclin-dependent kinase inhibitor 1B.
Paper: E-cadherin: A potential biomarker of colorectal cancer prognosis. Niki Christou, et al. Oncol Lett. 2017 Jun;13(6):4571-4576. PMC5452924, F2
Pathway figure: Operating mode of the E-cadherin-catenin complex in tumor metastasis
